MNXR146319: ribonucleoside-diphosphate reductase (ADP) (glutaredoxin)

Reaction: ADP + glutaredoxin (reduced) = glutaredoxin (oxidized) + dADP + H2O
Not balanced or not checked.
Compounds:
- ADP (MNXM40333; chebi:456216), C10H12N5O10P2, charge -3, SMILES NC1=NC=NC2=C1N=CN2[C@@H]1O[C@H](COP(=O)([O-])OP(=O)([O-])[O-])[C@@H](O)[C@H]1O
- glutaredoxin (reduced) (MNXM741339; seedM:cpd15481)
- glutaredoxin (oxidized) (MNXM729081; seedM:cpd15480)
- dADP (MNXM735047; chebi:57667), C10H12N5O9P2, charge -3, SMILES NC1=NC=NC2=C1N=CN2[C@H]1C[C@H](O)[C@@H](COP(=O)([O-])OP(=O)([O-])[O-])O1
- H2O (WATER; mnx:WATER), H2O, charge 0, SMILES [H]O[H]

The same reaction in each source database:
- ModelSEED rxn09231 (ribonucleoside-diphosphate reductase (ADP) (glutaredoxin); RNDR1b): ADP + glutaredoxin (reduced) = H2O + dADP + glutaredoxin (oxidized)
